Organism: Mus musculus

Ligands in cell-cell communication lists:
1. Cd70 (CD70 antigen): listed by Baccin 2020, Cain 2020, CellChatDB v2, CellTalkDB, ConnectomeDB2025, LIANA mouse consensus, NicheNet v1, OmniPath ligrecextra, Skelly 2018, Yuzwa 2016; CD70 signalling; secreted signaling; KEGG: mmu04060; stimulation; Cytokine; membrane ligand; curators' verdict: not expressed; PMID 9366422, 9620608, 15723067, 7479974, 8120384, 8186199, 9767422, 9862673, 8580829, 12324477, 21917027, 33961781, 26697006, 34419446
2. Il10 (Interleukin-10): listed by LIANA mouse consensus

Receptor: Cd27
Protein name: CD27 antigen